ric3b (ZFIN:ZDB-GENE-040323-1)
GO-CAM causal activity model. Organism: Danio rerio.

Annotated activities:
- ric3b has acetylcholine receptor activity [PMID 12821669]
Other statements:
- ric3b (located in plasma membrane) [PMID 12821669]